Compound: 2-Hydroxybenzo[a]pyrene
KEGG compound C14459

Properties
Formula: C20H12O
Exact mass: 268.0888
Mol weight: 268.31

Cross-references
CAS: 56892-30-9
PubChem: 17395459
ChEBI: 34286
J-GLOBAL: J65.901K
